Relations of Homo sapiens SNORD115-40 in Comparative Toxicogenomics Database, through Pathway Commons

SNORD115-40 is affected by benzo[a]pyrene [PMID 27901495]; cadmium atom [PMID 24376830]; valproic acid [PMID 29154799].